Lipoprotein biosynthesis (diacylglyceryl transfer) in Prochlorococcus marinus (strain AS9601)

Class: Protein modification

Member: Phosphatidylglycerol--prolipoprotein diacylglyceryl transferase, gene lgt (A9601_05161), UniProt A2BPU3, EC 2.5.1.145
  L-cysteinyl-[prolipoprotein] + a 1,2-diacyl-sn-glycero-3-phospho-(1'-sn-glycerol) = an S-1,2-diacyl-sn-glyceryl-L-cysteinyl-[prolipoprotein] + sn-glycerol 1-phosphate + H(+) [RHEA:56712]
  Location: Cell inner membrane; Multi-pass membrane protein
  Function: Catalyzes the transfer of the diacylglyceryl group from phosphatidylglycerol to the sulfhydryl group of the N-terminal cysteine of a prolipoprotein, the first step in the formation of mature lipoproteins.
  Evidence for the pathway: by sequence model
